SynGO synapse annotation of P2rx2
Organism: Rattus norvegicus
Type: Gene Ontology causal activity model
Rationale: The paper defines pharmacological finger print to implicate P2Y receptors in modulation of transmitter release. Selected figures independently show subcellular fractionation/western blotting and immunocytochemical staining of isolated synaptosomes. Using commercial antibodies characterized for selective signal upon recombinant expression of cDNA the authors evidence both pre (Figure 5C) and post (6B) synaptic localization. 27/10/2017 Pim - The functional data shown in Figs.1-3 is not specific at the gene paralog level. Gene level involvement is inferred from the integration of gene expression data that assumes that the effects shown with non-specific pharmacological tools are mediated by the gene with the highest expression. - I agree to making this BP annotation w/o direct gene level intervention to capture the involvement of purinergic receptors at the synapse. - Two annotations will be made in this phase of the project relating to the data in Fig.3 ('regulation of presynaptic cytosolic calcium levels (GO:0099509)') and in Fig.1-2 ('regulation of SV exocytosis') - The signaling role of the receptors ('purinergic receptor signaling pathway (GO:0035587)') will be implemented in next phase of the project.. Experimental description: Materials and methods: Male Wistar (6-8 weeks of age 140-160g; Harlan Iberica, Barcelona, Spain) were used throughout this study.......
Gene products: P2rx2

Annotated activities:
1. activity of P2rx2 [cell fractionation, genetically encoded fluorescent electrophysiology assay, immunodetection assay, pharmacological assay, qualitative western immunoblotting, wide-field fluorescence microscopy: PMID 16000618]
   part of: regulation of presynaptic cytosolic calcium ion concentration (occurs in glutamatergic synapse (part of hippocampal formation)) [PMID 16000618]